Reaction: H+ + NADPH + 2-Acetylpyridine <-> NADP+ + 1-(Pyridin-2-yl)ethanol (SABIO-RK)

Rattus norvegicus: estradiol 17beta-dehydrogenase (EC 1.1.1.62), Akr1c1 (Q3MHS3). Source: Molecular cloning of a novel type of rat cytoplasmic 17beta-hydroxysteroid dehydrogenase distinct from the type 5 isozyme (PMID 16788056).
  2-Acetylpyridine + H+ + NADPH => 1-(Pyridin-2-yl)ethanol + NADP+; tissue liver; rate law Michaelis-Menten; recombinant; pH 7.4, 25 °C; kcat/Km(2-Acetylpyridine) 333.3 M^-1 s^-1, Km(2-Acetylpyridine) 0.000266 M, kcat 0.075 s^-1, concentration(NADPH) 0.0001 M